5-hydroxybenzimidazole biosynthesis (anaerobic) (MetaCyc pathway; reactions matched in BKMS-react)

1. Aminoimidazole ribotide + S-Adenosyl-L-methionine + Reduced acceptor <=> 5-Hydroxybenzimidazole + 5'-Deoxyadenosine + L-Methionine + Formate + Ammonia + Orthophosphate + Acceptor
   enzyme: 5-hydroxybenzimidazole synthase (EC 4.1.99.23)
   note: natural substrates, generic
   ids: MetaCyc RXN-17122
Gene names in square brackets are Swiss-Prot proteins with that EC number.